RPS6KA1
Type: protein
Organism: Homo sapiens
Identifier: Q15418
Protein name: Ribosomal protein S6 kinase alpha-1

Targets:
- RPS6KA1 up-regulates Translational_regulation (phenotype) (indirect). PMID 17360704
- RPS6KA1 up-regulates CCT2 by phosphorylation at Ser260. PMID 21440620
- RPS6KA1 up-regulates CDC25B by phosphorylation at Ser353, Thr355. PMID 23708659
- RPS6KA1 up-regulates the activity of CDKN1B by phosphorylation at Thr198. PMID 19470470
- RPS6KA1 up-regulates the activity of CEBPB by phosphorylation. PMID 22068162
- RPS6KA1 up-regulates the activity of CREB1 by phosphorylation at Ser119. PMID 10558990
- RPS6KA1 up-regulates EIF4B by phosphorylation at Ser422. PMID 15071500
- RPS6KA1 up-regulates the activity of EPHA2 by phosphorylation at Ser897. PMID 32574556
- RPS6KA1 up-regulates ESR1 by phosphorylation at Ser167. PMID 7838153
- RPS6KA1 up-regulates the activity of ETV1 by phosphorylation at Ser216, Ser191. PMID 12213813
- RPS6KA1 up-regulates FLNA by phosphorylation at Ser2152. PMID 15024089
- RPS6KA1 up-regulates the activity of FOS by phosphorylation at Ser362, Ser374. PMID 8248197, PMID 16055710
- RPS6KA1 up-regulates the activity of L1CAM by phosphorylation at Ser1152. PMID 8663493
- RPS6KA1 up-regulates the activity of MAGI1 by phosphorylation at Ser741. PMID 30944250
- RPS6KA1 up-regulates the activity of NFKBIA by phosphorylation at Ser32. PMID 10398585
- RPS6KA1 up-regulates the activity of PPP1R3A by phosphorylation at Ser46. PMID 10648825
- RPS6KA1 up-regulates the quantity of RANBP3 by phosphorylation at Ser57. PMID 18280241
- RPS6KA1 up-regulates RPS6 by phosphorylation at Ser235, Ser236, Ser244, Ser240. PMID 17360704, PMID 21233202
- RPS6KA1 up-regulates the activity of RPS6KA1 by phosphorylation at Ser221. PMID 20048145
- RPS6KA1 up-regulates RPTOR by phosphorylation at Ser721, Ser722, Ser719; target in mTORC1. PMID 18722121
- RPS6KA1 up-regulates SLC9A1 by phosphorylation at Ser703. PMID 10400637
- RPS6KA1 up-regulates the activity of SLC9A3R1 by phosphorylation at Thr156. PMID 26862730
- RPS6KA1 up-regulates WWC1 by phosphorylation at Thr929, Ser947. PMID 24269383
- RPS6KA1 up-regulates YBX1 by phosphorylation at Ser102. PMID 19036157
- RPS6KA1 up-regulates mTORC1 (complex) by phosphorylation. PMID 18722121
- RPS6KA1 down-regulates the activity of BAD by phosphorylation at Ser153, Ser118, Ser75. PMID 10837486, PMID 10558990, PMID 18246127
- RPS6KA1 down-regulates CDC25A by phosphorylation at Ser295, Ser293. PMID 23708659
- RPS6KA1 destabilizes CDC34 by phosphorylation at Thr162. PMID 27786305
- RPS6KA1 down-regulates CIC by phosphorylation at Ser173. PMID 21087211
- RPS6KA1 down-regulates DEPTOR by phosphorylation at Ser287, Ser291, Ser286. PMID 22017877
- RPS6KA1 down-regulates the activity of EEF2K by phosphorylation at Ser366. PMID 11500364
- RPS6KA1 down-regulates GSK3B by phosphorylation at Ser9. PMID 11584304
- RPS6KA1 down-regulates the activity of H3-3A by phosphorylation at Ser11. PMID 14625384, PMID 15994958, PMID 10464286
- RPS6KA1 down-regulates the activity of Histone H3 (protein family) by phosphorylation. PMID 14625384
- RPS6KA1 destabilizes IRS1 by phosphorylation. PMID 21798082
- RPS6KA1 down-regulates METTL1 by phosphorylation at Ser27. PMID 15861136
- RPS6KA1 down-regulates MITF by phosphorylation at Ser409. PMID 10673502, PMID 21749389
- RPS6KA1 down-regulates MXD1 by phosphorylation at Ser145. PMID 18451027
- RPS6KA1 destabilizes NFKBIB by phosphorylation at Ser19, Ser23. PMID 16822942
- RPS6KA1 down-regulates the activity of OSTF1 by phosphorylation at Ser202. PMID 21501342
- RPS6KA1 down-regulates the activity of SENP2 by phosphorylation at Thr369. PMID 25689261
- RPS6KA1 down-regulates the activity of STK11 by phosphorylation at Ser428. PMID 25846811
- RPS6KA1 down-regulates the activity of TSC (complex) by phosphorylation. PMID 15342917
- RPS6KA1 down-regulates TSC2 by phosphorylation at Ser1798. PMID 15342917
- RPS6KA1 down-regulates VASP by phosphorylation at Thr278. PMID 21423205
- RPS6KA1 down-regulates the activity of ZFP36L1 by phosphorylation. PMID 25106868
- RPS6KA1 acts, with unknown effect, on CARHSP1 by phosphorylation at Ser52. PMID 15910284
- RPS6KA1 acts, with unknown effect, on NR4A3 by phosphorylation at Ser376. PMID 16223362
- RPS6KA1 acts, with unknown effect, on RANBP3 by phosphorylation at Ser126. PMID 18280241